Drug: Ceftiofur hydrochloride (USAN)
KEGG drug D03430

Properties:
- Formula: C19H17N5O7S3. HCl
- Exact mass: 559.0057
- Mol weight: 560.03

Efficacy:
- Antibacterial (veterinary), Cell wall biosynthesis inhibitor

Targets:
- penicillin binding protein

Pathways of the targets:
- Peptidoglycan biosynthesis (ko00550)

Interactions:
- Drug interaction

Class:
- Antibacterial
- DG01710  beta-Lactam antibiotic
- DG01714  Cephalosporin skeleton group
- DG01488  Cephem
- DG01804  Oxyimino beta-lactam

Classification:
- Drug groups > Antibacterial > DG01710  beta-Lactam antibiotic > DG01714  Cephalosporin skeleton group > DG01488  Cephem > DG01434  Ceftiofur
- Drug groups > Antibacterial > DG01804  Oxyimino beta-lactam > DG01434  Ceftiofur
- Antimicrobials > Antibacterials > Cell wall biosynthesis inhibitor, beta-lactam > Other cephalosporin

Comment:
- Cephalosporins
- Chemical structure group: DG01434

Cross-references:
- CAS: 103980-44-5
- PubChem: 17397570
- LigandBox: D03430
